A glycan

Properties:
* Mass: 488.4
* Composition: (Gal)1 (Glc)1 (LFuc)1

This glycan is (Gal)1 (Glc)1 (LFuc)1.
KEGG glycan G03483

Cross-references:
* CCSD
* GlyTouCan: G03332JB
* JCGGDB: JCGG-STR010230
